Pantothenate and CoA biosynthesis

Organism: Neospora caninum Liverpool
Source: Library of Apicomplexan Metabolic Pathways (LAMP)

Coenzyme A (CoA) is an important cofactor (acyl-chain carrier) for many cellular functions including the citrate cycle and fatty acid biosynthesis and metabolism. Vitamin B5, also known as pantothenate is the precursor for CoA biosynthesis. Pantothenate synthesis takes place in plants, fungi and some bacteria, whereas animals salvage pantothenate from diet and CoA biosynthesis from pantothenate is present in most organisms. Plasmodium falciparum utilises pantothenate from host and converts it to CoA (CoA biosynthesis). In contrast, the Coccidians Toxoplasma gondii and Neospora caninum possess the four enzymes required for the generation of pantothenate from the branched chain amino acid valine. Except dephospho-CoA kinase (2.7.1.24), all other enzymes involved in the downstream conversion of pantothenate to CoA are present. Dephospho-CoA kinase, an enzyme present in P. falciparum is missing in T. gondii and N. caninum gene models. It has previously been suggested that T. gondii pantothene-phosphate adenyl-transferase enzyme is similar to the mammalian bifunctional enzyme and possesses both pantothene-phosphate adenyl-transferase (2.7.7.3) and dephospho-CoA kinase activities, whereas P. falciparum and Cryptosporidium species have two separate enzymes [1]. The only known protein domain present in T. gondii and N. caninum 2.7.7.3 enzymes (TGME49_030990 & NCLIV_031360) is nucleotidyl-transferase, the same as in the P. falciparum enzyme, whereas mammalian enzyme possesses dephospho-CoA kinase domain as well. This suggests that Toxoplasma and Neospora enzymes are mono functional.

Sources and fates of metabolites:
- substrate L-valine, from Host
- product CoA, used in Tricarboxylic acid (TCA) cycle
- substrate 2-oxoglutarate, from Pyruvate metabolism, Tricarboxylic acid (TCA) cycle
- product Glutamate, used in Glutamate metabolism
- substrate Methylene-THF, from Folate biosynthesis
- product THF, used in Folate biosynthesis
- substrate beta-alanine, from Host
- substrate Cysteine, from Glycine, serine and cysteine metabolism

Enzymes:
- Bifunctional 2-dehydropantoate 2-reductase/3-methyl-2-oxobutanoate hydroxymethyltransferase; EC Number: 1.1.1.169; 2.1.2.11; Gene id: NCLIV_029910
- Branched-chain-amino-acid-transaminase; EC Number: 2.6.1.42; Gene id: NCLIV_006760
- Branched-chain-amino-acid-transaminase; EC Number: 2.6.1.42; Gene id: NCLIV_023450
- Dephospho-CoA kinase; EC Number: 2.7.1.24; Gene id: Missing in annotation
- Pantothenate kinase; EC Number: 2.7.1.33; Gene id: NCLIV_049910
- Pantothenate kinase; EC Number: 2.7.1.33; Gene id: NCLIV_060530
- Pantetheine-phosphate adenylyltransferase; EC Number: 2.7.7.3; Gene id: NCLIV_031360
- Holo-[acyl-carrier-protein] synthase; EC Number: 2.7.8.7; Gene id: NCLIV_021530
- Holo-[acyl-carrier-protein] synthase; EC Number: 2.7.8.7; Gene id: NCLIV_051620
- Phosphopantothenoylcysteine decarboxylase; EC Number: 4.1.1.36; Gene id: NCLIV_017870
- Pantoate-beta-alanine ligase; EC Number: 6.3.2.1; Gene id: NCLIV_039640
- Phosphopantothenate-cysteine ligase; EC Number: 6.3.2.5; Gene id: NCLIV_010940
- Apo-[acyl-carrier protein]; EC Number: none; Gene id: NCLIV_023990
- Apo-[acyl-carrier protein]; EC Number: none; Gene id: NCLIV_036350
